Pathway figure: Myricetin induces apoptosis and autophagy in human gastric cancer cells through inhibition of the PI3K/Akt/mTOR pathway
Paper: Myricetin induces apoptosis and autophagy in human gastric cancer cells through inhibition of the PI3K/Akt/mTOR pathway. So-Hee Han, et al. Heliyon. 2022 May;8(5):e09309. PMC9065623, F8
Automatic matches of the figure's words to Homo sapiens gene names (unchecked): PIK3CA, PIK3CB, PIK3CD, PIK3CG, PIK3R3, PIK3R4, PIK3R5, PIK3R6, PIK3R1, PIK3R2, MTOR, AKT1, AKT2, AKT3, BCL2, BAX, PARP1, COL11A2, PARP2, PARP3, PARP4, PARP6, PARP8, PARP9, PARP10, PARP11, PARP12, PARP14, PARP15, PARP16, TNKS, TNKS2, TIPARP

Caption: Proposed mechanisms of myricetin-induced apoptosis and autophagy in AGS cells.
